Possible Homo sapiens genes, matched automatically to the figure's text: F2, PFKFB3, HK2, G6PD, LDHA, GOT2, GOT1, PRODH, CBS, ASNS, ACSS2, CD36
Possible Mus musculus genes, matched automatically to the figure's text: F2, Pfkfb3, Hk2, Ldha, Got2, Got1, Prodh, Cbs, Asns, H2-S, Acss2, Cd36, fa

Caption: Main pathways involved in the metabolic remodeling of metastatic cancer cells, pivotal for energy and biomass production. Metastatic cancer cells are metabolically more plastic than non-metastatic cancer cells, because they need to survive in primary tumor microenvironment, and they must also prosper in the microenvironment of the metastasized organ. Glycolysis is a multi-step process, in which the expression of key glycolytic enzymes as hexokinase 2 (HK2) that converts glucose in glucose-6-phosphate (G6P), 6-phosphofructo-2-kinase/fructose-2,6-biphosphatase 3 (PFKFB3) that promotes the conversion of fructose-6-phosphate (F6P) in fructose-2,6-biphosphate (F2,6BP; an allosteric activator of the glycolytic enzyme phosphofructokinase 1 (PFK1)) and pyruvate by tumor M2-pyruvate kinase (PKM2) that synthesizes pyruvate from phosphoenolpyruvic acid (PEP) have been showed to be involved in metastases establishment. Pyruvate is an endpoint product of glycolysis that after its conversion into acetyl-CoA, which can alternatively be produced from acetate, under the action of acyl-coenzyme A synthase short-chain family member 2 (ACSS2), then it will supply the tricarboxylic acid (TCA) cycle or the synthesis of fatty acids (FA). Additionality, FA can be imported by CD36, being the FA pool deviated to FA b-oxidation (FAO). Glycolysis intermediate glucose-6-phosphate (G6P) can be diverged from glycolysis to supply phosphate pentose pathway (PPP) through the action of glucose-6-phosphate dehydrogenase (G6PD), catalyzing the conversion of G6P into glucono-1,5-lactone-6P (G1,5L6P) and generating nicotinamide adenine dinucleotide phosphate (NADPH). The 6-phosphogluconate dehydrogenase (6PGD) converts 6-phosphogluconate (6PG) into ribose-5-phosphate (R5P), concomitantly with NAPDH production. Amino acids metabolism is crucial in biosynthesis and bioenergetics. The serine and glycine syntheses and the one-carbon metabolism play a central role in cell metabolism. The action of serine hydroxymethyltransferase (SHMT) catalyzes the conversion of serine into glycine, generating NADPH. NAPDH will be essential for the reduction of glutathione disulfide (GSSG) into glutathione (GSH) by the action of glutathione reductase (GR). In turn, the oxidation of GSH in GSSG by glutathione peroxidase (GPx) is essential for the control of the redox state of metastasizing cancer cells. Moreover, cysteine, glutamate and glycine are used in GSH synthesis. Glutamine catabolism through the action of glutaminase 1 (GLS1) leads to the production of glutamate and ammonia (NH3). In turn, glutamate dehydrogenase 1 (GLDH1) converts glutamate into α-ketoglutarate (α-KG) that will fulfill TCA cycle. In mitochondria, glutamate is a target of glutamic-oxaloacetic transaminase 2 (GOT-2), producing α-ketoglutarate (α-KG) and aspartate, at the expense of oxaloacetate (OAA). In cytoplasm, the action of GOT-1, at the expense α-KG, leads to glutamate production that can be converted into proline by the action of proline dehydrogenase (PRODH). Moreover, pyrroline-5-carboxylate reductase (PYCR) catalyzes the inverse reaction, leading to the conversion of proline into glutamate. Aspartate catabolism by asparagine synthetase (ASNS) promotes asparagine synthesis. Cysteine in cytoplasm is essential for GSH synthesis while in mitochondria, its catabolism by the cystathionine-β-synthase (CBS) route; the cystathionine-γ-lyase (CSE) route and the CAT/GOT:3-mercaptopyruvate sulfurtransferase (MST) axis route leads to the production of pyruvate and hydrogen sulfide (H2S).
Paper: Molecular and Metabolic Reprogramming: Pulling the Strings Toward Tumor Metastasis. Ana Hipólito, et al. Front Oncol. 2021;11:656851. PMC8209414, F2
Pathway figure: Molecular and Metabolic Reprogramming: Pulling the Strings Toward Tumor Metastasis
